One subsystem of iIT341, a genome-scale metabolic model of Helicobacter pylori 26695: 3 reactions.

1. Adenosine hydrolase, EC 3.2.2.8, 3.2.2.7, 3.2.2.1
   Adenosine + H2O → Adenine + D-Ribose  (cytosol)
   Rhea 18672, 18671; KEGG R01245; MetaNetX MNXR95459

2. Adenine deaminase, EC 3.5.4.2
   Adenine + H2O + H+ → Hypoxanthine + Ammonium  (cytosol)
   Rhea 23690, 23689; KEGG R01244; MetaNetX MNXR95443

3. Ribosylpyrimidine nucleosidase, EC 3.2.2.8, 3.2.2.1
   Guanosine + H2O → Guanine + D-Ribose  (cytosol)
   Rhea 30774, 30771; KEGG R01677; MetaNetX MNXR100392

Subsystem: Purine metabolism